EC 1.3.1.6: fumarate reductase (NADH)

Reaction catalysed:
- succinate + NAD(+) = fumarate + NADH + H(+)
Other names: NADH-dependent fumarate reductase
Class: Oxidoreductases (EC 1.-.-.-) > Acting on the CH-CH group of donors (EC 1.3.-.-) > With NAD(+) or NADP(+) as acceptor (EC 1.3.1.-)
Rhea reactions: succinate + NAD(+) = fumarate + NADH + H(+) (RHEA:18281)
Cofactors recorded on its proteins: FAD (4), FMN (1)

Swiss-Prot proteins (4 in 3 organisms):
- Klebsiella variicola (strain 342) (Klebsiella pneumoniae): KPK_2907 (B5XRB0)
- Saccharomyces cerevisiae (strain ATCC 204508 / S288c) (Baker's yeast): FRD1 (P32614), OSM1 (P21375)
- Schizosaccharomyces pombe (strain 972 / ATCC 24843) (Fission yeast): osm1 (O13755)
